Oxaprozin Action Pathway (SMP0000113, PW000262)

Organism: Homo sapiens
Category: Metabolite Pathway / Drug Action

Description:
Oxaprozin (also named Daypro, Dayrun) is a nonsteroidal anti-inflammatory drug (NSAID). It can be used to relieve pain (analgesic) and reduce fever (antipyretic). Oxaprozin is also a type of ophthalmic anti-inflammatory medicines which may be used to help prevent eye constrict for pupil during surgery. Oxaprozin can block prostaglandin synthesis by the action of inhibition of prostaglandin G/H synthase 1 and 2. Prostaglandin G/H synthase 1 and 2 catalyze the arachidonic acid to prostaglandin G2, and also catalyze prostaglandin G2 to prostaglandin H2 in the metabolism pathway. Since prostaglandin is the messenger molecules in the process of inflammation; hence, inhibition of prostaglandin synthesis can reduce the pain and inflammation.

Proteins:
Cytochrome P450 4A11 (CYP4A11, Q02928); Aldo-keto reductase family 1 member C3 (AKR1C3, P42330); Leukotriene C4 synthase (LTC4S, Q16873); Glutathione peroxidase 1 (GPX1, P07203); Cytochrome P450 2U1 (CYP2U1, Q7Z449); Cytochrome P450 2E1 (CYP2E1, P05181); Cytochrome P450 2B6 (CYP2B6, P20813); Cytochrome P450 4F8 (CYP4F8, P98187); Cytochrome P450 2J2 (CYP2J2, P51589); Cytochrome P450 2C8 (CYP2C8, P10632); Prostaglandin-H2 D-isomerase (PTGDS, P41222); Thromboxane-A synthase (TBXAS1, P24557); Prostaglandin E synthase (PTGES, O14684); Carbonyl reductase [NADPH] 1 (CBR1, P16152); Cytosolic phospholipase A2 beta (PLA2G4B, P0C869); Prostacyclin synthase (PTGIS, Q16647); Bifunctional epoxide hydrolase 2 (EPHX2, P34913); Gamma-glutamyltranspeptidase 1 (GGT1, P19440); Leukotriene-B(4) omega-hydroxylase 2 (CYP4F3, Q08477); Leukotriene-B(4) omega-hydroxylase 1 (CYP4F2, P78329); Leukotriene A-4 hydrolase (LTA4H, P09960); Prostamide/prostaglandin F synthase (PRXL2B, Q8TBF2); Arachidonate 15-lipoxygenase (ALOX15, P16050); Arachidonate 12-lipoxygenase, 12S-type (ALOX12, P18054); Arachidonate 15-lipoxygenase B (ALOX15B, O15296); Prostaglandin G/H synthase 1 (PTGS1, P23219); Prostaglandin G/H synthase 2 (PTGS2, P35354); Arachidonate 5-lipoxygenase (ALOX5, P09917); Arachidonate 12-lipoxygenase, 12R-type (ALOX12B, O75342)

Metabolites:
11,12,15-THETA; 11,12-DiHETrE; 11,12-Epoxyeicosatrienoic acid; 11,14,15-THETA; 11-Dehydro-thromboxane B2; 11-Epi-PGF2a; 11H-14,15-EETA; 12(R)-HETE; 12(R)-HPETE; 12(S)-HETE; 12(S)-HPETE; 12-KETE; 12-Keto-leukotriene B4; 14,15-DiHETrE; 14,15-Epoxy-5,8,11-eicosatrienoic acid; 15(S)-HETE; 15(S)-HPETE; 15-Deoxy-d-12,14-PGJ2; 15H-11,12-EETA; 16(R)-HETE; 19(S)-HETE; 2,3-Dinor-8iso prostaglandin F1α; 2,3-Dinor-8iso prostaglandin F2α; 20-Carboxy-leukotriene B4; 20-Hydroxy-leukotriene B4; 20-Hydroxyeicosatetraenoic acid; 5,6-DHET; 5,6-Epoxy-8,11,14-eicosatrienoic acid; 5,6-Epoxytetraene; 5-HETE; 5-HPETE; 5-KETE; 6-Keto-prostaglandin F1a; 6-Ketoprostaglandin E1; 8(S)-HPETE; 8,9-DiHETrE; 8,9-Epoxyeicosatrienoic acid; 8-HETE; 8-Isoprostane; Arachidonic acid; Glutathione; L-Glutamic acid; Leukotriene A4; Leukotriene B4; Leukotriene C4; Leukotriene D4; LysoPC(14:0/0:0); NADP; NADPH; Oxaprozin; Oxidized glutathione; Oxygen; PC(14:0/20:4(5Z,8Z,11Z,14Z)); Prostaglandin A2; Prostaglandin B2; Prostaglandin D2; Prostaglandin E2; Prostaglandin F2a; Prostaglandin G2; Prostaglandin H2; Prostaglandin I2; Prostaglandin J2; Prostaglandin-c2; Thromboxane A2; Thromboxane B2; Water; δ-12-Prostaglandin J2

Reactions and transport:
1. PC(14:0/20:4(5Z,8Z,11Z,14Z)) + Water <=> LysoPC(14:0/0:0) + Arachidonic acid; catalyst: Cytosolic phospholipase A2 beta (PLA2G4B); EC 3.1.1.4; in Cytoplasm
2. Arachidonic acid + Oxygen + NADPH => Water + NADP + 20-Hydroxyeicosatetraenoic acid; catalyst: Leukotriene-B(4) omega-hydroxylase 2 (CYP4F3); in Endoplasmic Reticulum
3. Oxygen + Arachidonic acid => 12(S)-HPETE; catalyst: Arachidonate 12-lipoxygenase, 12S-type (ALOX12); in Cytoplasm
4. 12(S)-HPETE => 12(S)-HETE; spontaneous; in Endoplasmic Reticulum
5. 12(S)-HPETE => 12-KETE; spontaneous; in Endoplasmic Reticulum
6. Oxygen + Arachidonic acid => 15(S)-HPETE; catalyst: Arachidonate 15-lipoxygenase (ALOX15); in Cytoplasm
7. 15(S)-HPETE => 5,6-Epoxytetraene; spontaneous; in Endoplasmic Reticulum
8. 5,6-Epoxytetraene => Leukotriene A4; spontaneous; in Endoplasmic Reticulum
9. Water + Leukotriene A4 => Leukotriene B4; catalyst: Leukotriene A-4 hydrolase (LTA4H); EC 3.3.2.6; in Cytoplasm
10. Oxygen + NADPH + Leukotriene B4 => Water + 20-Hydroxy-leukotriene B4 + NADP; catalyst: Leukotriene-B(4) omega-hydroxylase 1 (CYP4F2); in Endoplasmic Reticulum Membrane
11. 20-Hydroxy-leukotriene B4 => 20-Carboxy-leukotriene B4; spontaneous; in Endoplasmic Reticulum
12. Leukotriene B4 => 12-Keto-leukotriene B4; spontaneous; in Endoplasmic Reticulum Membrane
13. Leukotriene A4 + Glutathione => Leukotriene C4; catalyst: Leukotriene C4 synthase (LTC4S); EC 4.4.1.20; in Endoplasmic Reticulum Membrane
14. Water + Leukotriene C4 => Leukotriene D4 + L-Glutamic acid; catalyst: Gamma-glutamyltranspeptidase 1 (GGT1); in Cytoplasm
15. 15(S)-HPETE + 2 Glutathione => Water + Oxidized glutathione + 15(S)-HETE; catalyst: Glutathione peroxidase 1 (GPX1); EC 1.11.1.9; in Cytoplasm
16. 15(S)-HPETE + Oxygen => Water + 15H-11,12-EETA; catalyst: Cytochrome P450 2C8 (CYP2C8); EC 1.14.14.1; in Endoplasmic Reticulum Membrane
17. Oxygen + 15H-11,12-EETA => Water + 11,12,15-THETA; catalyst: Cytochrome P450 2C8 (CYP2C8); EC 1.14.14.1; in Endoplasmic Reticulum Membrane
18. 15(S)-HPETE + Oxygen => Water + 11H-14,15-EETA; catalyst: Cytochrome P450 2C8 (CYP2C8); EC 1.14.14.1; in Endoplasmic Reticulum Membrane
19. Oxygen + 11H-14,15-EETA => Water + 11,14,15-THETA; catalyst: Cytochrome P450 2C8 (CYP2C8); EC 1.14.14.1; in Endoplasmic Reticulum Membrane
20. Oxygen + Arachidonic acid => 8(S)-HPETE; catalyst: Arachidonate 15-lipoxygenase B (ALOX15B); in Cytoplasm
21. 8(S)-HPETE => 8-HETE; spontaneous; in Endoplasmic Reticulum
22. Arachidonic acid + Oxygen => Water + 20-Hydroxyeicosatetraenoic acid; catalyst: Cytochrome P450 4F8 (CYP4F8) in Endoplasmic Reticulum, Cytochrome P450 2U1 (CYP2U1), Cytochrome P450 4A11 (CYP4A11); EC 1.14.15.3; in Endoplasmic Reticulum Membrane
23. Arachidonic acid => 8-Isoprostane; spontaneous; in Endoplasmic Reticulum
24. 8-Isoprostane => 2,3-Dinor-8iso prostaglandin F1α; spontaneous; in Endoplasmic Reticulum
25. 8-Isoprostane => 2,3-Dinor-8iso prostaglandin F2α; spontaneous; in Endoplasmic Reticulum
26. Oxygen + Arachidonic acid => Water + 5,6-Epoxy-8,11,14-eicosatrienoic acid; catalyst: Cytochrome P450 2B6 (CYP2B6); EC 1.14.13.-; in Endoplasmic Reticulum Membrane
27. Water + 5,6-Epoxy-8,11,14-eicosatrienoic acid => 5,6-DHET; catalyst: Epoxide hydratase 2 (EPHX2); in Cytoplasm
28. Oxygen + Arachidonic acid => Water + 8,9-Epoxyeicosatrienoic acid; catalyst: Cytochrome P450 2B6 (CYP2B6); EC 1.14.13.-; in Endoplasmic Reticulum Membrane
29. Water + 8,9-Epoxyeicosatrienoic acid => 8,9-DiHETrE; catalyst: Epoxide hydratase 2 (EPHX2); in Cytoplasm
30. Oxygen + Arachidonic acid => Water + 5-HPETE; catalyst: Arachidonate 5-lipoxygenase (ALOX5); EC 1.13.11.34; in Cytoplasm
31. 5-HPETE + 2 Glutathione => 5-HETE + Water + Oxidized glutathione; catalyst: Glutathione peroxidase 1 (GPX1); EC 1.11.1.9; in Cytoplasm
32. 5-HETE => 5-KETE; spontaneous; in Endoplasmic Reticulum
33. Oxygen + 5-HPETE => Water + Leukotriene A4; catalyst: Arachidonate 5-lipoxygenase (ALOX5); EC 1.13.11.34; in Cytoplasm
34. Oxygen + Arachidonic acid => 19(S)-HETE + Water; catalyst: Cytochrome P450 2U1 (CYP2U1), Cytochrome P450 2J2 (CYP2J2), Cytochrome P450 2E1 (CYP2E1); in Endoplasmic Reticulum Membrane
35. Oxygen + Arachidonic acid => 12(R)-HPETE; catalyst: Arachidonate 12-lipoxygenase, 12R-type (ALOX12B); EC 1.13.11.-; in Endoplasmic Reticulum Membrane
36. 12(R)-HPETE => 12(R)-HETE; spontaneous; in Endoplasmic Reticulum
37. Oxygen + Arachidonic acid => Water + 11,12-Epoxyeicosatrienoic acid; catalyst: Cytochrome P450 2B6 (CYP2B6); EC 1.14.13.-; in Endoplasmic Reticulum Membrane
38. 11,12-Epoxyeicosatrienoic acid + Water => 11,12-DiHETrE; catalyst: Epoxide hydratase 2 (EPHX2); in Cytoplasm
39. Oxygen + Arachidonic acid => Water + 16(R)-HETE; catalyst: Cytochrome P450 2C8 (CYP2C8); EC 1.14.14.1; in Endoplasmic Reticulum Membrane
40. Oxygen + Arachidonic acid => Water + 14,15-Epoxy-5,8,11-eicosatrienoic acid; catalyst: Cytochrome P450 2B6 (CYP2B6); EC 1.14.13.-; in Endoplasmic Reticulum Membrane
41. 14,15-Epoxy-5,8,11-eicosatrienoic acid + Water => 14,15-DiHETrE; catalyst: Epoxide hydratase 2 (EPHX2); in Cytoplasm
42. 2 Oxygen + Arachidonic acid => Prostaglandin G2; catalyst: Prostaglandin G/H synthase 2 (PTGS2), Prostaglandin G/H synthase 1 (PTGS1); EC 1.14.99.1; in Endoplasmic Reticulum Membrane
43. Prostaglandin G2 => Water + Prostaglandin H2; catalyst: Prostaglandin G/H synthase 2 (PTGS2), Prostaglandin G/H synthase 1 (PTGS1); EC 1.14.99.1; in Endoplasmic Reticulum Membrane
44. Prostaglandin H2 => Thromboxane A2; catalyst: Thromboxane-A synthase (TBXAS1); EC 5.3.99.5; in Endoplasmic Reticulum Membrane
45. Thromboxane A2 => Thromboxane B2; spontaneous; in Endoplasmic Reticulum
46. Thromboxane B2 => 11-Dehydro-thromboxane B2; spontaneous; in Endoplasmic Reticulum
47. Prostaglandin H2 => Prostaglandin I2; catalyst: Prostacyclin synthase (PTGIS); EC 5.3.99.4; in Endoplasmic Reticulum Membrane
48. Prostaglandin I2 => 6-Keto-prostaglandin F1a; spontaneous; in Endoplasmic Reticulum
49. 6-Keto-prostaglandin F1a => 6-Ketoprostaglandin E1; spontaneous; in Endoplasmic Reticulum
50. Prostaglandin H2 => Prostaglandin E2; catalyst: Prostaglandin E synthase (PTGES); EC 5.3.99.3; in Endoplasmic Reticulum Membrane
51. Prostaglandin E2 + NADPH => Prostaglandin F2a + NADP; catalyst: Carbonyl reductase [NADPH] 1 (CBR1); in Cytoplasm
52. Prostaglandin E2 => Prostaglandin A2; spontaneous; in Endoplasmic Reticulum
53. Prostaglandin A2 => Prostaglandin-c2; spontaneous; in Endoplasmic Reticulum
54. Prostaglandin-c2 => Prostaglandin B2; spontaneous; in Endoplasmic Reticulum
55. Prostaglandin H2 => Prostaglandin D2; catalyst: Prostaglandin-H2 D-isomerase (PTGDS); EC 5.3.99.2; in Cytoplasm
56. Prostaglandin D2 => Prostaglandin J2; spontaneous; in Endoplasmic Reticulum
57. Prostaglandin J2 => δ-12-Prostaglandin J2; spontaneous; in Endoplasmic Reticulum
58. δ-12-Prostaglandin J2 => 15-Deoxy-d-12,14-PGJ2; spontaneous; in Endoplasmic Reticulum
59. Prostaglandin D2 + NADPH => 11-Epi-PGF2a + NADP; catalyst: Aldo-keto reductase family 1 member C3 (AKR1C3); in Cytoplasm
60. Prostaglandin H2 => Prostaglandin F2a; catalyst: Prostamide/prostaglandin F synthase (PRXL2B); EC 1.11.1.20; in Cytoplasm

Regulation:
Inhibition (-): Oxaprozin [Endoplasmic Reticulum]; Prostaglandin G/H synthase 1 (PTGS1) [Endoplasmic Reticulum]; Oxaprozin inhibition of Prostaglandin G/H synthase 1
Inhibition (-): Prostaglandin G/H synthase 2 (PTGS2) [Endoplasmic Reticulum]; Oxaprozin [Endoplasmic Reticulum]; Oxaprozin inhibition of Prostaglandin G/H synthase 2

Linked pathways:
Oxaprozin inhibition of Prostaglandin G/H synthase 1; Oxaprozin inhibition of Prostaglandin G/H synthase 2

References:
PMID 26350105, PMID 22790819, PMID 9572314, PMID 21439375, PMID 29283449, PMID 2512924, PMID 1907252, PMID 1734857, PMID 8181472, PMID 8473346, PMID 1380156, PMID 10492403, PMID 10860554, PMID 10833273, PMID 3654641, PMID 2821541, PMID 7628486, PMID 8052639, PMID 7937884, PMID 8626689, PMID 2904146, PMID 2907498